Msr1
Organism: Mus musculus
Protein name: Macrophage scavenger receptor types I and II

Ligands in cell-cell communication lists:
1. Apoa1 (Apolipoprotein A-I): listed by NicheNet v1; predicted